Curated chemical-gene interactions, Comparative Toxicogenomics Database
Organism: organism not stated

Interactions in context:
- the compound binds to and results in increased activity of PTGER1 protein (PMID 11595431)
- PTGER1 gene mutant form affects the susceptibility to the compound (PMID 11595431)
- the compound binds to and results in increased activity of PTGER2 protein (PMID 11595431)
- the compound binds to and results in increased activity of PTGER3 protein (PMID 11595431)
- PTGER3 gene mutant form affects the susceptibility to the compound (PMID 11595431)
- the compound binds to and results in increased activity of PTGER4 protein (PMID 11595431)

Effects on cell and tissue processes:
- the compound results in decreased histamine secretion mediated by immunoglobulin, in Stomach (PMID 93761)

Compound: 16,16-Dimethylprostaglandin E2 (MeSH D015064)
